Megalocornea
KEGG disease H02104
Also called: X-linked megalocornea
Category: Nervous system disease

Megalocornea (MGC1) is a rare congenital disease of the anterior eye segment characterized by bilateral enlarged corneas with a horizontal diameter of 13 mm or more (measured after the age of two years) and reduced central corneal thickness in the absence of raised intraocular pressure (IOP). It is an important differential diagnosis for primary congenital glaucoma (PCG) that leads to a high risk of vision loss and needs a fast diagnostic clarification and prompt treatment. Furthermore, MGC1 is classified as non-syndromic and has to be distinguished from megalocornea in the context of syndromes, e.g. neonatal Marfan syndrome or megalocornea-mental-retardation (MMR) syndrome. MGC1 has been reported to be caused by mutations in the CHRDL1 gene on Xq23.

## Genes
- CHRDL1 (chordin like 1)

## Classification
- Human diseases in ICD-11 classification > 20 Developmental anomalies > Structural developmental anomalies primarily affecting one body system > Structural developmental anomalies of the eye, eyelid or lacrimal apparatus > LA11  Structural developmental anomalies of the anterior segment of eye

## Cross-references
- ICD-11: LA11.1
- MeSH: C562829
- OMIM: 309300

## References
- Webb TR et al. X-linked megalocornea caused by mutations in CHRDL1 identifies an essential role for ventroptin in anterior segment development. Am J Hum Genet 90:247-59 (2012) doi:10.1016/j.ajhg.2011.12.019
- Pfirrmann T et al. Molecular mechanism of CHRDL1-mediated X-linked megalocornea in humans and in Xenopus model. Hum Mol Genet 24:3119-32 (2015) doi:10.1093/hmg/ddv063
- Davidson AE et al. Association of CHRDL1 mutations and variants with X-linked megalocornea, Neuhauser syndrome and central corneal thickness. PLoS One 9:e104163 (2014) doi:10.1371/journal.pone.0104163
